Organism: Streptococcus agalactiae serotype Ia (strain ATCC 27591 / A909 / CDC SS700)

Sub-pathway: 7,8-dihydroneopterin triphosphate from GTP
Step 1 of 1: GTP cyclohydrolase 1, gene folE (SAK_1201), UniProt Q3K0Y1, EC 3.5.4.16
  GTP + H2O = 7,8-dihydroneopterin 3'-triphosphate + formate + H(+) [RHEA:17473]
  Evidence for the pathway: by sequence model

Pathway: 7,8-dihydroneopterin triphosphate biosynthesis (cofactor biosynthesis) in Streptococcus agalactiae serotype Ia (strain ATCC 27591 / A909 / CDC SS700).
